zeaxanthin epoxidase (ABA1, UniProt Q9FGC7)

Organism: Arabidopsis thaliana
Cofactors: FAD
EC: 1.14.15.-

Function:
Zeaxanthin epoxidase is an enzyme in the chloroplast that catalyzes two reactions in the xanthophyll cycle: the conversion of zeaxanthin to antheraxanthin and the conversion of antheraxanthin to violaxanthin. It requires FAD as a cofactor.

Reactions catalysed:
Zeaxanthin + 2 reduced ferredoxin [iron-sulfur] cluster + 2 Hydrogen Ion + Oxygen => antheraxanthin + 2 oxidized ferredoxin [iron-sulfur] cluster + Water
antheraxanthin + 2 Hydrogen Ion + Oxygen + 2 reduced ferredoxin [iron-sulfur] cluster => Violaxanthin + Water + 2 oxidized ferredoxin [iron-sulfur] cluster
Zeaxanthin + 4 Hydrogen Ion + 2 Oxygen + 4 Reduced ferredoxin => antheraxanthin + 2 Water + 4 Oxidized ferredoxin
antheraxanthin + 4 Hydrogen Ion + 2 Oxygen + 4 Reduced ferredoxin => Violaxanthin + 2 Water + 4 Oxidized ferredoxin